D-alanine biosynthesis in Lactococcus lactis subsp. lactis (strain IL1403) (Streptococcus lactis)

Class: Amino-acid biosynthesis

Sub-pathway: D-alanine from L-alanine
Step 1 of 1: Alanine racemase, gene alr (LL0844), UniProt Q9CH94, EC 5.1.1.1
  L-alanine = D-alanine [RHEA:20249]
  Cofactors: pyridoxal 5'-phosphate
  Function: Catalyzes the interconversion of L-alanine and D-alanine. May also act on other amino acids.
  Evidence for the pathway: by sequence model
